# L-Polyhomomethionine + [Reduced NADPH---hemoprotein reductase] + Oxygen <=> L-N-Hydroxypolyhomomethionine + [Oxidized NADPH---hemoprotein reductase] + H2O
KEGG reaction R11647

## Equation
L-Polyhomomethionine + [Reduced NADPH---hemoprotein reductase] + Oxygen <=> L-N-Hydroxypolyhomomethionine + [Oxidized NADPH---hemoprotein reductase] + H2O

## Compounds
- H2O (C00001, H2O)
- Oxygen (C00007, O2)
- [Reduced NADPH---hemoprotein reductase] (C03024)
- [Oxidized NADPH---hemoprotein reductase] (C03161)
- L-Polyhomomethionine (C21534, C5H11NO2S(CH2)n)
- L-N-Hydroxypolyhomomethionine (C21536, C5H11NO3S(CH2)n)

## Substrate-product pairs
- L-Polyhomomethionine / L-N-Hydroxypolyhomomethionine (RC00365)

## Enzymes
- homomethionine N-monooxygenase (EC 1.14.14.42)

## Comment
- the first step of three-step reaction (see R11646, R11647+R11648+R11649)

## Cross-references
- RHEA: 24323
